Reaction: H(+) [side 1] + ADP [side 1] + PE(18:1(11Z)/18:1(9Z)) [side 2] + phosphate [side 1] = ATP [side 1] + PE(18:1(11Z)/18:1(9Z)) [side 1] + H2O [side 1]
Mass and charge balanced. Transport between compartments.

The same reaction in each source database:
- BiGG: ADP C10H12N5O10P2 [cytosol] + H+ [cytosol] + Phosphate [cytosol] + Phosphatidylethanolamine (18:1(11Z)/18:1(9Z)) [extracellular] = ATP C10H12N5O13P3 [cytosol] + H2O H2O [cytosol] + Phosphatidylethanolamine (18:1(11Z)/18:1(9Z)) [cytosol]
- ModelSEED: H2O [inside] + ATP [inside] + phosphatidylethanolamine (18:1(11Z)/18:1(9Z)) [inside] = ADP [inside] + Phosphate [inside] + H+ [inside] + phosphatidylethanolamine (18:1(11Z)/18:1(9Z)) [outside]

Names: Aminophospholipid translocase (pe18111Z1819Z), extracellular; Aminophospholipid translocase (pe18111Z1819Z); R_PE18111Z1819Zt

Source identifiers: BiGG PE18111Z1819Zt, ModelSEED rxn34433
MetaNetX MNXR102451
